A mathematical model


Rules and equations
- t = time

Functions
- max(x, y) = {x if x > y; otherwise y}
- min(x, y) = {x if x < y; otherwise y}
- heav(x) = {0 if x < 0; 0.5 if x = 0; 1 if x > 0; otherwise 0}
- mod(x, y) = {x - y * ceiling(x / y) if x < 0 xor y < 0; otherwise x - y * floor(x / y)}
- am(v, phi) = phi * 0.1 * (v + 40) / (1 - exp((-(v + 40)) / 10))
- bm(v, phi) = phi * 4 * exp((-(v + 65)) / 18)
- ah(v, phi) = phi * 0.07 * exp((-(v + 65)) / 20)
- bh(v, phi) = phi * 1 / (1 + exp((-(v + 35)) / 10))
- an(v, phi) = phi * 0.01 * (v + 55) / (1 - exp((-(v + 55)) / 10))
- bn(v, phi) = phi * 0.125 * exp((-(v + 65)) / 80)
- ihh(v, m, h, n, gk, gl, gna, vk, vl, vna) = gna * h * (v - vna) * m^3 + gk * (v - vk) * n^4 + gl * (v - vl)
- ae(x, ae0) = ae0 / (1 + exp((-x) / 5))
- ai(x, ai0) = ai0 / (1 + exp((-x) / 5))

Parameters
phi = 1; ae0 = 4; ai0 = 1; taue = 4; taui = 10; vna = 50; vk = -77; vl = -54.4; gna = 120; gk = 36; gl = 0.3; ie0 = 10
ie1 = 0; ii0 = 10; ii1 = 0; gee = 0; gie = 0; gii = 0; gei = 0; eex = 0; ein = -75;  = -65;  = -65;  = 0
 = 0;  = 0;  = 0;  = 0;  = 0;  = 0;  = 0;  = 0;  = 0

This is hh200x50.ode (SBML model, repository matthiaskoenig/sbmlutils).



XPP model
This model was converted from XPP ode format to SBML using sbmlutils-0.1.5a6.
# 200 e and 50 I HH equations # random applied current, random conductances # to get it started, just set the excitatory synapses # to some random values between 0 and 1 # you will get persistent activity. # here are the HH functions am(v)=phi*.1*(v+40)/(1-exp(-(v+40)/10)) bm(v)=phi*4*exp(-(v+65)/18) ah(v)=phi*.07*exp(-(v+65)/20) bh(v)=phi*1/(1+exp(-(v+35)/10)) an(v)=phi*.01*(v+55)/(1-exp(-(v+55)/10)) bn(v)=phi*.125*exp(-(v+65)/80) par phi=1 # this is the current for each cell ihh(v,m,h,n)=gna*h*(v-vna)*m^3+gk*(v-vk)*n^4+gl*(v-vl) # synaptic onset parameters # s' = a(vpre)(1-s)-s/tau ae(x)=ae0/(1+exp(-x/5)) ai(x)=ai0/(1+exp(-x/5)) par ae0=4,ai0=1 # dont recompute the random tables every time a parameter is changed @ autoeval=0 # random synapses - 20 % connectivity table wee % 40000 0 39999 ran(1)<.02 table wei % 10000 0 9999 ran(1)<.02 table wie % 10000 0 9999 ran(1)<.02 table wii % 2500 0 2499 ran(1)<.02 # multiply synapses by weights special see=mmult(200,200,wee,se0) special sei=mmult(200,50,wei,se0) special sie=mmult(50,200,wie,si0) special sii=mmult(50,50,wii,si0) # random currents applied to each cell table r_e % 200 0 199 ran(1)-.5 table r_i % 50 0 49 ran(1)-.5 # parameters par taue=4,taui=10 par vna=50 vk=-77 vl=-54.4 gna=120 gk=36 gl=0.3 par ie0=10,ie1=0 par ii0=10,ii1=0 par gee=0,gie=0,gii=0,gei=0 par eex=0,ein=-75 # finally the ODEs ve[0..199]'=ie0+ie1*r_e([j])-ihh(ve[j],me[j],he[j],ne[j])-gee*see([j])*(ve[j]-eex)-gie*sie([j])*(ve[j]-ein) vi[0..49]'=ii0+ii1*r_i([j])-ihh(vi[j],mi[j],hi[j],ni[j])-gei*sei([j])*(vi[j]-eex)-gii*sii([j])*(vi[j]-ein) # synapses... se[0..199]'=-se[j]/taue+ae(ve[j])*(1-se[j]) si[0..49]'=-si[j]/taui+ai(vi[j])*(1-si[j]) # gating variables me[0..199]'=am(ve[j])*(1-me[j])-bm(ve[j])*me[j] he[0..199]'=ah(ve[j])*(1-he[j])-bh(ve[j])*he[j] ne[0..199]'=an(ve[j])*(1-ne[j])-bn(ve[j])*ne[j] mi[0..49]'=am(vi[j])*(1-mi[j])-bm(vi[j])*mi[j] hi[0..49]'=ah(vi[j])*(1-hi[j])-bh(vi[j])*hi[j] ni[0..49]'=an(vi[j])*(1-ni[j])-bn(vi[j])*ni[j] # initial data init ve[0..199]=-65 init vi[0..49]=-65 # some numerical settings @ total=200,meth=euler,nout=10,dt=.01 done
This file has been produced by sbmlutils.
Copyright © 2017 Matthias Koenig
Redistribution and use of any part of this model, with or without modification, are permitted provided that the following conditions are met:
Redistributions of this SBML file must retain the above copyright notice, this list of conditions and the following disclaimer.
Redistributions in a different form must reproduce the above copyright notice, this list of conditions and the following disclaimer in the documentation and/or other materials provided with the distribution.